L-arginine degradation: steps and enzymes across species

Class: Amino-acid degradation. Curated in 4 organisms.

Members:
- Arginine synthetase ArcE (EC 6.3.-.-), 1 protein: L-arginine + ADP + phosphate + H(+) = L-citrulline + NH4(+) + ATP
- Arginine--pyruvate transaminase AruH (EC 2.6.1.84), 1 protein: L-arginine + pyruvate = 5-guanidino-2-oxopentanoate + L-alanine
- Probable 2-ketoarginine decarboxylase AruI (EC 4.1.1.75), 1 protein: 5-guanidino-2-oxopentanoate + H(+) = 4-guanidinobutanal + CO2
- Guanidinobutyrase (EC 3.5.3.7), 1 protein: 4-guanidinobutanoate + H2O = urea + 4-aminobutanoate
- 4-aminobutyrate aminotransferase (EC 2.6.1.19), 1 protein: 4-aminobutanoate + 2-oxoglutarate = succinate semialdehyde + L-glutamate
- L-amino acid dehydrogenase (EC 1.4.5.-), 1 protein: a plastoquinone + an L-alpha-amino acid + H2O = a plastoquinol + a 2-oxocarboxylate + NH4(+); a plastoquinone + L-arginine + H2O = a plastoquinol + 5-guanidino-2-oxopentanoate + NH4(+)
Regulators:
- Transcriptional regulatory protein AruR, 1 protein
- Sensor histidine kinase AruS (EC 2.7.13.3), 1 protein: ATP + protein L-histidine = ADP + protein N-phospho-L-histidine.
